Clarke2006_Smad_signalling (BioModels BIOMD0000000112)

Organism: Neogale vison
Publication: PMID 17186703
Annotated as: KEGG hsa04350, GO:0007179

The model reproduces the temporal evolution of four variables depicted in Fig 2a. The solution is generated for median parameter values as given in Table 3. Result shown was generated by MathSBML.

Compartments: cytoplasm (size 1) GO:0005737; nucleus (size 1) GO:0005634

Species
- receptors: symbol receptor; in cytoplasm; initial 10000; UniProt P36897 TGFBR1; UniProt P37173 TGFBR2
- R-Smad_cyt: symbol R_smad_cyt; in cytoplasm; initial 162000; UniProt Q15796 SMAD2
- R-Smad-P_cyt: symbol R_smad_P_cyt; in cytoplasm; initial 0; UniProt Q15796 SMAD2
- Smad4_cyt: symbol smad4_cyt; in cytoplasm; initial 120000; UniProt Q13485 SMAD4
- R-Smad-P-Smad4_cyt: symbol R_smad_P_smad4_cyt; in cytoplasm; initial 0; UniProt Q13485 SMAD4; UniProt Q15796 SMAD2
- R-Smad-P-Smad4_nuc: symbol R_smad_P_smad4_nuc; in nucleus; initial 0; UniProt Q15796 SMAD2; UniProt Q13485 SMAD4
- R-Smad_nuc: symbol R_smad_nuc; in nucleus; initial 18000; UniProt Q15796 SMAD2
- R-Smad-P_nuc: symbol R_smad_P_nuc; in nucleus; initial 0; UniProt Q15796 SMAD2
- Smad4_nuc: symbol smad4_nuc; in nucleus; initial 30000; UniProt Q13485 SMAD4
- Pi: in nucleus; initial 0; CHEBI:18367; KEGG C00009

Reactions
1. Phosphorylation: R-Smad_cyt => R-Smad-P_cyt
   modifier: receptors (raises the rate)
   rate = KCAT * receptor * R_smad_cyt / (K1 + R_smad_cyt)
   with KCAT = 3.51 min inv, K1 = 289000 item
   EC 2.7.11.30, GO:0030618, GO:0004674
2. R-Smad translocation: R-Smad_nuc <=> R-Smad_cyt
   rate = k5nc * R_smad_nuc - k5cn * R_smad_cyt
   with k5nc = 5.63 min inv, k5cn = 0.563 min inv
   GO:0007184
3. Smad4 translocation: Smad4_nuc <=> Smad4_cyt
   rate = k4nc * smad4_nuc - k4cn * smad4_cyt
   with k4nc = 0.783 min inv, k4cn = 0.00497 min inv
   GO:0006611
4. Complex formation: R-Smad-P_cyt + Smad4_cyt <=> R-Smad-P-Smad4_cyt
   rate = k2a * R_smad_P_cyt * smad4_cyt - k2d * R_smad_P_smad4_cyt
   with k2a = 6.5e-05 per item per min, k2d = 0.0399 min inv
   GO:0030616, GO:0007183
5. Complex translocation: R-Smad-P-Smad4_cyt => R-Smad-P-Smad4_nuc
   rate = k3 * R_smad_P_smad4_cyt
   with k3 = 16.6 min inv
   GO:0007184
6. Complex in nucleus: R-Smad-P-Smad4_nuc <=> Smad4_nuc + R-Smad-P_nuc
   rate = k6d * R_smad_P_smad4_nuc - k6a * smad4_nuc * R_smad_P_nuc
   with k6d = 0.0492 min inv, k6a = 0.000144 per item per min
   GO:0043624
7. Dephosphorylation: R-Smad-P_nuc => R-Smad_nuc + Pi
   rate = Vmax7 * R_smad_P_nuc / (K7 + R_smad_P_nuc)
   with Vmax7 = 17100 items per min, K7 = 8950 item
   GO:0006470
8. Receptor degradation: receptors => (nothing)
   rate = 100 * exp((-time) / 90)
   GO:0032801

Rules and equations
- sum_R_smad_nuc = R_smad_nuc + R_smad_P_nuc + R_smad_P_smad4_nuc
- sum_smad4_nuc = smad4_nuc + R_smad_P_smad4_nuc
- sum_R_smad_cyt = R_smad_cyt + R_smad_P_cyt + R_smad_P_smad4_cyt
- sum_smad4_cyt = smad4_cyt + R_smad_P_smad4_cyt